# Kyukikyogaito
KEGG drug D06935

## Properties
  Component: Japanese angelica root, Peony root, Artemisiae folium, Cnidium rhizome, Glycyrrhiza, Rehmannia root, (Gelatin | Asini corii collas)

## Efficacy
  Hemorrhoid, Hemostatic

## Classification
  Therapeutic category of drugs in Japan > 5  Crude drugs and Chinese medicine formulations > 52  Traditional Chinese medicines > 520  Traditional Chinese medicines > 5200  Traditional Chinese medicines
  Classification of Japanese OTC drugs > Kampo preparations > 78 Kampo formulas (210 formulas)
  Risk category of Japanese OTC drugs > Second-class OTC drugs > TCM formulas > Kyukikyogaito
  Traditional Chinese Medicine in Japan > Formulas > Formulas for warming the interior > Formulas for warming the interior
  Traditional Chinese Medicine in Japan > Formulas > Formulas for blood > Formulas for replenishing blood

## Comment
  Therapeutic category: 5200
  Product: D06935<JP>

## Cross-references
  PubChem: 51091277
